Pathway figure: microRNAs in Cancer Cell Response to Ionizing Radiation
Paper: microRNAs in Cancer Cell Response to Ionizing Radiation. Jennifer R. Czochor, et al. Antioxid Redox Signal. 2014 Jul 10;21(2):293-312. PMC4066235, FIG. 1.

Caption: miRNA biogenesis and radiation response. miRNAs are transcribed in the nucleus by RNA polymerase II (RNA pol II) generating a primary miRNA transcript (pri-miR). DROSHA and Pasha cleave the pri-miR into the precursor miRNA (pre-miRNA) hairpin. As a hairpin, Exportin 5 exports the pre-miRNA into the cytoplasm, where it is further cleaved by an enzyme called Dicer and its binding partner TRBP/PACT. This final cleavage step results in a duplex RNA structure. The mature miRNA is separated from the passenger strand and loaded into the RISC. Along with RISC, the miRNA binds to the 3′ UTR of a target gene and mediates translational repression, or in some cases, mRNA degradation. In response to IR, miRNA expression is dysregulated. Although it remains to be proved, it seems likely that IR will result in modification of the biogenesis pathway. Importantly, when AGO2 and Dicer are repressed, the DDR is inhibited (). DDR, DNA damage response; IR, ionizing radiation; miRNA, microRNA; RISC, RNA-induced silencing complex; AGO2, Argonaute-2.
